Reaction: 2 a ubiquinone (MNXM731778) + 2 H2O (WATER) = 2 a ubiquinol (MNXM732273) + O2 (MNXM735438)
Not balanced or not checked.

The same reaction in each source database:
- MetaCyc: 2 a ubiquinol + dioxygen => 2 a ubiquinone + 2 H2O
- ModelSEED: O2 + 2 Ubiquinols = 2 H2O + 2 Ubiquinones

Names: cyanide-insensitive oxidase; RXN-12352.c; cytochrome bd-II oxidase; plant alternative oxidase; ubiquinol oxidase; ubiquinol:O2 oxidoreductase (non-electrogenic); RXN-12352.p; ubiquinol oxidase (non-electrogenic)
EC numbers: 1.10.3.11 (ubiquinol oxidase (non-electrogenic))
Source identifiers: MetaCyc RXN-6883, ModelSEED rxn22798, ModelSEED rxn22806
MetaNetX MNXR121881
